small nucleolar RNA SNR75
KEGG ortholog K14901
Symbol: SNR75

## Genes in model organisms
  Saccharomyces cerevisiae (budding yeast): SNR75
  Arabidopsis thaliana (thale cress): AT3G50825, AT5G66562, AT5G66564
